Pentose phosphate pathway in Listeria monocytogenes serotype 4b (strain F2365)

Class: Carbohydrate degradation

Sub-pathway: D-ribose 5-phosphate from D-ribulose 5-phosphate (non-oxidative stage)
Step 1 of 1: Ribose-5-phosphate isomerase A, gene rpiA (LMOf2365_0996), UniProt Q721J0, EC 5.3.1.6
  aldehydo-D-ribose 5-phosphate = D-ribulose 5-phosphate [RHEA:14657]
  Function: Catalyzes the reversible conversion of ribose-5-phosphate to ribulose 5-phosphate.
  Evidence for the pathway: by sequence model

Sub-pathway: D-glyceraldehyde 3-phosphate and beta-D-fructose 6-phosphate from D-ribose 5-phosphate and D-xylulose 5-phosphate (non-oxidative stage)
Step 2 of 3: Transaldolase 1, gene tal1 (LMOf2365_2730), UniProt Q71W21, EC 2.2.1.2
  D-sedoheptulose 7-phosphate + D-glyceraldehyde 3-phosphate = D-erythrose 4-phosphate + beta-D-fructose 6-phosphate [RHEA:17053]
  Location: Cytoplasm
  Function: Transaldolase involved in the non-oxidative phase in the pentose phosphate pathway. Catalyzes the reversible conversion of sedoheptulose-7-phosphate and D-glyceraldehyde 3-phosphate into erythrose-4-phosphate and beta-D-fructose 6-phosphate. Transaldolase is important for the balance of metabolites in the pentose-phosphate pathway.
  Evidence for the pathway: by sequence model
Step 2 of 3: Transaldolase 2, gene tal2 (LMOf2365_0363), UniProt Q723W2, EC 2.2.1.2
  D-sedoheptulose 7-phosphate + D-glyceraldehyde 3-phosphate = D-erythrose 4-phosphate + beta-D-fructose 6-phosphate [RHEA:17053]
  Location: Cytoplasm
  Function: Transaldolase involved in the non-oxidative phase in the pentose phosphate pathway. Catalyzes the reversible conversion of sedoheptulose-7-phosphate and D-glyceraldehyde 3-phosphate into erythrose-4-phosphate and beta-D-fructose 6-phosphate. Transaldolase is important for the balance of metabolites in the pentose-phosphate pathway.
  Evidence for the pathway: by sequence model
